Organism: Pseudomonas aeruginosa PAO1
Location: Cytoplasmic
General function: response to stimulus, biosynthetic process, pyoverdine biosynthetic process, pyoverdine biosynthetic process
Specific function: hydrolase activity, acting on ester bonds

Gene Ontology
Function: hydrolase activity, acting on ester bonds
Process: response to stimulus; biosynthetic process; pyoverdine biosynthetic process; pyoverdine biosynthetic process

Protein: PvdG (pvdG, PA2425)